Asparagine Biosynthesis (SMP0000833, PW000813)

Organism: Escherichia coli
Category: Metabolite Pathway / Metabolic

Reactions:
1. L-Asparagine [Cytosol] + Water => L-Aspartic acid [Cytosol] + Ammonium; catalysed by asparaginase (ansB, ansA, iaaA) in Cytosol; EC 3.4.19.5
2. Water + L-Aspartic acid + L-Glutamine + Adenosine triphosphate => L-Glutamic acid + L-Asparagine + Hydrogen Ion + Adenosine monophosphate + Pyrophosphate; catalysed by asparagine synthetase B (asnB); EC 6.3.5.4
3. L-Glutamic acid + Oxalacetic acid => L-Aspartic acid + Oxoglutaric acid; catalysed by aspartate transaminase (aspC)
4. Ammonium + L-Aspartic acid + Adenosine triphosphate => L-Asparagine + Hydrogen Ion + Adenosine monophosphate + Pyrophosphate; catalysed by asparagine synthetase A (asnA), asparagine synthetase B (asnB); EC 6.3.1.1

Linked pathways:
TCA Cycle (SMP0000802) via Oxalacetic acid

Proteins:
Isoaspartyl peptidase (iaaA, P37595); L-asparaginase 1 (ansA, P0A962); Aspartate aminotransferase (aspC, P00509); L-asparaginase 2 (ansB, P00805); Aspartate--ammonia ligase (asnA, P00963); Asparagine synthetase B [glutamine-hydrolyzing] (asnB, P22106)

Metabolites:
Adenosine monophosphate; Adenosine triphosphate; Ammonium; Hydrogen Ion; L-Asparagine; L-Aspartic acid; L-Glutamic acid; L-Glutamine; Oxalacetic acid; Oxoglutaric acid; Pyrophosphate; Water

Summary:
Asparagine is an amino acid used in protein synthesis, specifically the biosynthesis of glycoproteins. In E.coli, L-asparagine can be synthesized from L-aspartic acid by either utilizing asparagine synthetase B with L-glutamine or ammonia. Both reactions are driven by ATP however the reaction with ammonia utilizes both asparagine synthetase B and aspartate-ammonia ligase.

References:
PMID 239925, PMID 1973930, PMID 8905232, PMID 9278503, PMID 6117826, PMID 6357950, PMID 7686882, PMID 3897210, PMID 3521591, PMID 6378205, PMID 16738553, PMID 2670682, PMID 9097039, PMID 2407723, PMID 2144836